Target: GALNT3
Organism: Homo sapiens
Identifier: Q14435
Protein name: Polypeptide N-acetylgalactosaminyltransferase 3

Regulation collected from pathway and interaction resources:
1. AR (Androgen receptor) regulates transcription of GALNT3 [HTRIdb; PMID 20610535]
2. FOXP3 (Forkhead box protein P3) regulates transcription of GALNT3 [HTRIdb; PMID 20554955]
3. NRF1 (Nuclear respiratory factor 1) induces transcription of GALNT3 [TRRUST, DoRothEA confidence D; PMID 10626815]
4. TFAP2A (Transcription factor AP-2-alpha) induces transcription of GALNT3 [RegNetwork, TRED, TRRUST, DoRothEA confidence A; PMID 10626815]

Intercellular roles and location: intracellular, transmembrane, transmembrane predicted